Organism: Saccharomyces cerevisiae S288C

Components:
EMP24 (Endosomal protein P24B, UniProt P32803)
ERP2 (Protein ERP2, UniProt P39704)
ERV25 (Endoplasmic reticulum vesicle protein 25, UniProt P54837)
ERP1 (Protein ERP1, UniProt Q05359)

Evidence: physical interaction evidence used in manual assertion (ECO:0000353); intact:EBI-794066
References: PMID 11560939, PMID 19566487

Complex: EMP24 complex
Complex Portal accession: CPX-1698
Also called: p24 complex; ERP1:ERP2:ERV24:TMEDA

Plays a role in selective transport processes at the ER-Golgi interface by tethering both COPI (CPX-1652) and COPII (CPX-2523) complexes via dilysine motives on EMP24 and ERV25. May initially recruit the deactivated form of ARF1 (P11076), facilitating the formation of a COPI priming complex and subsequently enabling efficient budding. In addition, the ability of p24 proteins to oligomerize and to present multiple coatomer-binding motifs may promote COPI budding by docking coatomer more firmly to the membrane. Required for the export of glycosylphosphatidylinositol-anchored proteins to the Golgi apparatus through interaction with the SEC23-LST1 COPII cargo recruitment complex (CPX-1341).

Gene Ontology: endoplasmic reticulum membrane (GO:0005789); vesicle budding from membrane (GO:0006900); Golgi-associated vesicle (GO:0005798); ER to Golgi vesicle-mediated transport (GO:0006888)